Cld1p (UniProt N1P9W4) (part 3 of 13)

Organism: Saccharomyces cerevisiae S288C

Metabolites
CL(10:0/12:0/20:0/22:1(11Z)); CL(10:0/12:0/20:0/22:1(9Z)); CL(10:0/12:0/20:0/24:0); CL(10:0/12:0/20:0/24:1(11Z)); CL(10:0/12:0/20:0/24:1(9Z)); CL(10:0/12:0/20:0/26:0); CL(10:0/12:0/20:0/26:1(11Z)); CL(10:0/12:0/20:0/26:1(9Z)); CL(10:0/12:0/20:0/28:0); CL(10:0/12:0/20:0/28:1(11Z)); CL(10:0/12:0/20:0/28:1(9Z)); CL(10:0/12:0/20:0/30:0); CL(10:0/12:0/20:1(11Z)/20:1(11Z)); CL(10:0/12:0/20:1(11Z)/20:1(13Z)); CL(10:0/12:0/20:1(11Z)/22:0); CL(10:0/12:0/20:1(11Z)/22:1(11Z)); CL(10:0/12:0/20:1(11Z)/22:1(9Z)); CL(10:0/12:0/20:1(11Z)/24:0); CL(10:0/12:0/20:1(11Z)/24:1(11Z)); CL(10:0/12:0/20:1(11Z)/24:1(9Z)); CL(10:0/12:0/20:1(11Z)/26:0); CL(10:0/12:0/20:1(11Z)/26:1(11Z)); CL(10:0/12:0/20:1(11Z)/26:1(9Z)); CL(10:0/12:0/20:1(11Z)/28:0); CL(10:0/12:0/20:1(11Z)/28:1(11Z)); CL(10:0/12:0/20:1(11Z)/28:1(9Z)); CL(10:0/12:0/20:1(11Z)/30:0); CL(10:0/12:0/20:1(13Z)/20:1(11Z)); CL(10:0/12:0/20:1(13Z)/20:1(13Z)); CL(10:0/12:0/20:1(13Z)/22:0); CL(10:0/12:0/20:1(13Z)/22:1(11Z)); CL(10:0/12:0/20:1(13Z)/22:1(9Z)); CL(10:0/12:0/20:1(13Z)/24:0); CL(10:0/12:0/20:1(13Z)/24:1(11Z)); CL(10:0/12:0/20:1(13Z)/24:1(9Z)); CL(10:0/12:0/20:1(13Z)/26:0); CL(10:0/12:0/20:1(13Z)/26:1(11Z)); CL(10:0/12:0/20:1(13Z)/26:1(9Z)); CL(10:0/12:0/20:1(13Z)/28:0); CL(10:0/12:0/20:1(13Z)/28:1(11Z)); CL(10:0/12:0/20:1(13Z)/28:1(9Z)); CL(10:0/12:0/20:1(13Z)/30:0); CL(10:0/12:0/22:0/22:0); CL(10:0/12:0/22:0/22:1(11Z)); CL(10:0/12:0/22:0/22:1(9Z)); CL(10:0/12:0/22:0/24:0); CL(10:0/12:0/22:0/24:1(11Z)); CL(10:0/12:0/22:0/24:1(9Z)); CL(10:0/12:0/22:0/26:0); CL(10:0/12:0/22:0/26:1(11Z)); CL(10:0/12:0/22:0/26:1(9Z)); CL(10:0/12:0/22:0/28:0); CL(10:0/12:0/22:0/28:1(11Z)); CL(10:0/12:0/22:0/28:1(9Z)); CL(10:0/12:0/22:1(11Z)/22:1(11Z)); CL(10:0/12:0/22:1(11Z)/22:1(9Z)); CL(10:0/12:0/22:1(11Z)/24:0); CL(10:0/12:0/22:1(11Z)/24:1(11Z)); CL(10:0/12:0/22:1(11Z)/24:1(9Z)); CL(10:0/12:0/22:1(11Z)/26:0); CL(10:0/12:0/22:1(11Z)/26:1(11Z)); CL(10:0/12:0/22:1(11Z)/26:1(9Z)); CL(10:0/12:0/22:1(11Z)/28:0); CL(10:0/12:0/22:1(11Z)/28:1(11Z)); CL(10:0/12:0/22:1(11Z)/28:1(9Z)); CL(10:0/12:0/22:1(9Z)/22:1(11Z)); CL(10:0/12:0/22:1(9Z)/22:1(9Z)); CL(10:0/12:0/22:1(9Z)/24:0); CL(10:0/12:0/22:1(9Z)/24:1(11Z)); CL(10:0/12:0/22:1(9Z)/24:1(9Z)); CL(10:0/12:0/22:1(9Z)/26:0); CL(10:0/12:0/22:1(9Z)/26:1(11Z)); CL(10:0/12:0/22:1(9Z)/26:1(9Z)); CL(10:0/12:0/22:1(9Z)/28:0); CL(10:0/12:0/22:1(9Z)/28:1(11Z)); CL(10:0/12:0/22:1(9Z)/28:1(9Z)); CL(10:0/12:0/23:1(11Z)/23:1(11Z)); CL(10:0/12:0/23:1(11Z)/23:1(9Z)); CL(10:0/12:0/23:1(11Z)/25:0); CL(10:0/12:0/23:1(11Z)/25:1(11Z)); CL(10:0/12:0/23:1(11Z)/25:1(9Z)); CL(10:0/12:0/23:1(11Z)/27:0); CL(10:0/12:0/23:1(11Z)/27:1(11Z)); CL(10:0/12:0/23:1(11Z)/27:1(9Z)); CL(10:0/12:0/23:1(9Z)/23:1(11Z)); CL(10:0/12:0/23:1(9Z)/23:1(9Z)); CL(10:0/12:0/23:1(9Z)/25:0); CL(10:0/12:0/23:1(9Z)/25:1(11Z)); CL(10:0/12:0/23:1(9Z)/25:1(9Z)); CL(10:0/12:0/23:1(9Z)/27:0); CL(10:0/12:0/23:1(9Z)/27:1(11Z)); CL(10:0/12:0/23:1(9Z)/27:1(9Z)); CL(10:0/12:0/24:0/24:0); CL(10:0/12:0/24:0/26:0); CL(10:0/12:0/24:0/26:1(11Z)); CL(10:0/12:0/24:0/26:1(9Z)); CL(10:0/12:0/24:1(11Z)/24:0); CL(10:0/12:0/24:1(11Z)/24:1(11Z)); CL(10:0/12:0/24:1(11Z)/24:1(9Z)); CL(10:0/12:0/24:1(11Z)/26:0); CL(10:0/12:0/24:1(11Z)/26:1(11Z)); CL(10:0/12:0/24:1(11Z)/26:1(9Z)); CL(10:0/12:0/24:1(9Z)/24:0); CL(10:0/12:0/24:1(9Z)/24:1(11Z)); CL(10:0/12:0/24:1(9Z)/24:1(9Z)); CL(10:0/12:0/24:1(9Z)/26:0); CL(10:0/12:0/24:1(9Z)/26:1(11Z)); CL(10:0/12:0/24:1(9Z)/26:1(9Z)); CL(10:0/12:0/25:0/25:0); CL(10:0/12:0/25:0/25:1(11Z)); CL(10:0/12:0/25:0/25:1(9Z)); CL(10:0/12:0/25:1(11Z)/25:1(11Z)); CL(10:0/12:0/25:1(11Z)/25:1(9Z)); CL(10:0/12:0/25:1(9Z)/25:1(11Z)); CL(10:0/12:0/25:1(9Z)/25:1(9Z)); CL(10:0/14:0/14:0/20:0); CL(10:0/14:0/14:0/22:0); CL(10:0/14:0/14:0/22:1(11Z)); CL(10:0/14:0/14:0/22:1(9Z)); CL(10:0/14:0/14:0/24:0); CL(10:0/14:0/14:0/24:1(11Z)); CL(10:0/14:0/14:0/24:1(9Z)); CL(10:0/14:0/14:0/26:0); CL(10:0/14:0/14:0/26:1(11Z)); CL(10:0/14:0/14:0/26:1(9Z)); CL(10:0/14:0/14:0/28:0); CL(10:0/14:0/14:0/28:1(11Z)); CL(10:0/14:0/14:0/28:1(9Z)); CL(10:0/14:0/14:0/30:0); CL(10:0/14:0/14:1(11Z)/22:0); CL(10:0/14:0/14:1(11Z)/22:1(11Z)); CL(10:0/14:0/14:1(11Z)/22:1(9Z)); CL(10:0/14:0/14:1(11Z)/24:0); CL(10:0/14:0/14:1(11Z)/24:1(11Z)); CL(10:0/14:0/14:1(11Z)/24:1(9Z)); CL(10:0/14:0/14:1(11Z)/26:0); CL(10:0/14:0/14:1(11Z)/26:1(11Z)); CL(10:0/14:0/14:1(11Z)/26:1(9Z)); CL(10:0/14:0/14:1(11Z)/28:0); CL(10:0/14:0/14:1(11Z)/28:1(11Z)); CL(10:0/14:0/14:1(11Z)/28:1(9Z)); CL(10:0/14:0/14:1(11Z)/30:0); CL(10:0/14:0/14:1(9Z)/22:0); CL(10:0/14:0/14:1(9Z)/22:1(11Z)); CL(10:0/14:0/14:1(9Z)/22:1(9Z)); CL(10:0/14:0/14:1(9Z)/24:0); CL(10:0/14:0/14:1(9Z)/24:1(11Z)); CL(10:0/14:0/14:1(9Z)/24:1(9Z)); CL(10:0/14:0/14:1(9Z)/26:0); CL(10:0/14:0/14:1(9Z)/26:1(11Z)); CL(10:0/14:0/14:1(9Z)/26:1(9Z)); CL(10:0/14:0/14:1(9Z)/28:0); CL(10:0/14:0/14:1(9Z)/28:1(11Z)); CL(10:0/14:0/14:1(9Z)/28:1(9Z)); CL(10:0/14:0/14:1(9Z)/30:0); CL(10:0/14:0/15:0/23:1(11Z)); CL(10:0/14:0/15:0/23:1(9Z)); CL(10:0/14:0/15:0/25:0); CL(10:0/14:0/15:0/25:1(11Z)); CL(10:0/14:0/15:0/25:1(9Z)); CL(10:0/14:0/15:0/27:0); CL(10:0/14:0/15:0/27:1(11Z)); CL(10:0/14:0/15:0/27:1(9Z)); CL(10:0/14:0/15:0/29:0); CL(10:0/14:0/15:1(11Z)/23:1(11Z)); CL(10:0/14:0/15:1(11Z)/23:1(9Z)); CL(10:0/14:0/15:1(11Z)/25:0); CL(10:0/14:0/15:1(11Z)/25:1(11Z)); CL(10:0/14:0/15:1(11Z)/25:1(9Z)); CL(10:0/14:0/15:1(11Z)/27:0); CL(10:0/14:0/15:1(11Z)/27:1(11Z)); CL(10:0/14:0/15:1(11Z)/27:1(9Z)); CL(10:0/14:0/15:1(11Z)/29:0); CL(10:0/14:0/15:1(9Z)/23:1(11Z)); CL(10:0/14:0/15:1(9Z)/23:1(9Z)); CL(10:0/14:0/15:1(9Z)/25:0); CL(10:0/14:0/15:1(9Z)/25:1(11Z)); CL(10:0/14:0/15:1(9Z)/25:1(9Z)); CL(10:0/14:0/15:1(9Z)/27:0); CL(10:0/14:0/15:1(9Z)/27:1(11Z)); CL(10:0/14:0/15:1(9Z)/27:1(9Z)); CL(10:0/14:0/15:1(9Z)/29:0); CL(10:0/14:0/16:0/18:0); CL(10:0/14:0/16:0/20:0); CL(10:0/14:0/16:0/20:1(11Z)); CL(10:0/14:0/16:0/20:1(13Z)); CL(10:0/14:0/16:0/22:0); CL(10:0/14:0/16:0/22:1(11Z)); CL(10:0/14:0/16:0/22:1(9Z)); CL(10:0/14:0/16:0/24:0); CL(10:0/14:0/16:0/24:1(11Z)); CL(10:0/14:0/16:0/24:1(9Z)); CL(10:0/14:0/16:0/26:0); CL(10:0/14:0/16:0/26:1(11Z)); CL(10:0/14:0/16:0/26:1(9Z)); CL(10:0/14:0/16:0/28:0); CL(10:0/14:0/16:0/28:1(11Z)); CL(10:0/14:0/16:0/28:1(9Z)); CL(10:0/14:0/16:0/30:0); CL(10:0/14:0/16:1(11Z)/20:0); CL(10:0/14:0/16:1(11Z)/20:1(11Z)); CL(10:0/14:0/16:1(11Z)/20:1(13Z)); CL(10:0/14:0/16:1(11Z)/22:0); CL(10:0/14:0/16:1(11Z)/22:1(11Z)); CL(10:0/14:0/16:1(11Z)/22:1(9Z)); CL(10:0/14:0/16:1(11Z)/24:0); CL(10:0/14:0/16:1(11Z)/24:1(11Z)); CL(10:0/14:0/16:1(11Z)/24:1(9Z)); CL(10:0/14:0/16:1(11Z)/26:0); CL(10:0/14:0/16:1(11Z)/26:1(11Z)); CL(10:0/14:0/16:1(11Z)/26:1(9Z)); CL(10:0/14:0/16:1(11Z)/28:0); CL(10:0/14:0/16:1(11Z)/28:1(11Z)); CL(10:0/14:0/16:1(11Z)/28:1(9Z)); CL(10:0/14:0/16:1(11Z)/30:0); CL(10:0/14:0/16:1(9Z)/20:0); CL(10:0/14:0/16:1(9Z)/20:1(11Z)); CL(10:0/14:0/16:1(9Z)/20:1(13Z)); CL(10:0/14:0/16:1(9Z)/22:0); CL(10:0/14:0/16:1(9Z)/22:1(11Z)); CL(10:0/14:0/16:1(9Z)/22:1(9Z)); CL(10:0/14:0/16:1(9Z)/24:0); CL(10:0/14:0/16:1(9Z)/24:1(11Z)); CL(10:0/14:0/16:1(9Z)/24:1(9Z)); CL(10:0/14:0/16:1(9Z)/26:0); CL(10:0/14:0/16:1(9Z)/26:1(11Z)); CL(10:0/14:0/16:1(9Z)/26:1(9Z)); CL(10:0/14:0/16:1(9Z)/28:0); CL(10:0/14:0/16:1(9Z)/28:1(11Z)); CL(10:0/14:0/16:1(9Z)/28:1(9Z)); CL(10:0/14:0/16:1(9Z)/30:0); CL(10:0/14:0/18:0/18:0); CL(10:0/14:0/18:0/18:1(11Z)); CL(10:0/14:0/18:0/18:1(9Z)); CL(10:0/14:0/18:0/20:0); CL(10:0/14:0/18:0/20:1(11Z)); CL(10:0/14:0/18:0/20:1(13Z)); CL(10:0/14:0/18:0/22:0); CL(10:0/14:0/18:0/22:1(11Z)); CL(10:0/14:0/18:0/22:1(9Z)); CL(10:0/14:0/18:0/24:0); CL(10:0/14:0/18:0/24:1(11Z)); CL(10:0/14:0/18:0/24:1(9Z)); CL(10:0/14:0/18:0/26:0); CL(10:0/14:0/18:0/26:1(11Z)); CL(10:0/14:0/18:0/26:1(9Z)); CL(10:0/14:0/18:0/28:0); CL(10:0/14:0/18:0/28:1(11Z)); CL(10:0/14:0/18:0/28:1(9Z)); CL(10:0/14:0/18:0/30:0); CL(10:0/14:0/18:1(11Z)/18:1(11Z)); CL(10:0/14:0/18:1(11Z)/18:1(9Z)); CL(10:0/14:0/18:1(11Z)/20:0); CL(10:0/14:0/18:1(11Z)/20:1(11Z)); CL(10:0/14:0/18:1(11Z)/20:1(13Z)); CL(10:0/14:0/18:1(11Z)/22:0); CL(10:0/14:0/18:1(11Z)/22:1(11Z)); CL(10:0/14:0/18:1(11Z)/22:1(9Z)); CL(10:0/14:0/18:1(11Z)/24:0); CL(10:0/14:0/18:1(11Z)/24:1(11Z)); CL(10:0/14:0/18:1(11Z)/24:1(9Z)); CL(10:0/14:0/18:1(11Z)/26:0); CL(10:0/14:0/18:1(11Z)/26:1(11Z)); CL(10:0/14:0/18:1(11Z)/26:1(9Z)); CL(10:0/14:0/18:1(11Z)/28:0); CL(10:0/14:0/18:1(11Z)/28:1(11Z)); CL(10:0/14:0/18:1(11Z)/28:1(9Z)); CL(10:0/14:0/18:1(11Z)/30:0); CL(10:0/14:0/18:1(9Z)/18:1(11Z)); CL(10:0/14:0/18:1(9Z)/18:1(9Z)); CL(10:0/14:0/18:1(9Z)/20:0); CL(10:0/14:0/18:1(9Z)/20:1(11Z)); CL(10:0/14:0/18:1(9Z)/20:1(13Z)); CL(10:0/14:0/18:1(9Z)/22:0); CL(10:0/14:0/18:1(9Z)/22:1(11Z)); CL(10:0/14:0/18:1(9Z)/22:1(9Z)); CL(10:0/14:0/18:1(9Z)/24:0); CL(10:0/14:0/18:1(9Z)/24:1(11Z)); CL(10:0/14:0/18:1(9Z)/24:1(9Z)); CL(10:0/14:0/18:1(9Z)/26:0); CL(10:0/14:0/18:1(9Z)/26:1(11Z)); CL(10:0/14:0/18:1(9Z)/26:1(9Z)); CL(10:0/14:0/18:1(9Z)/28:0); CL(10:0/14:0/18:1(9Z)/28:1(11Z)); CL(10:0/14:0/18:1(9Z)/28:1(9Z)); CL(10:0/14:0/18:1(9Z)/30:0); CL(10:0/14:0/20:0/20:0); CL(10:0/14:0/20:0/20:1(11Z)); CL(10:0/14:0/20:0/20:1(13Z)); CL(10:0/14:0/20:0/22:0); CL(10:0/14:0/20:0/22:1(11Z)); CL(10:0/14:0/20:0/22:1(9Z)); CL(10:0/14:0/20:0/24:0); CL(10:0/14:0/20:0/24:1(11Z)); CL(10:0/14:0/20:0/24:1(9Z)); CL(10:0/14:0/20:0/26:0); CL(10:0/14:0/20:0/26:1(11Z)); CL(10:0/14:0/20:0/26:1(9Z)); CL(10:0/14:0/20:0/28:0); CL(10:0/14:0/20:0/28:1(11Z)); CL(10:0/14:0/20:0/28:1(9Z)); CL(10:0/14:0/20:1(11Z)/20:1(11Z)); CL(10:0/14:0/20:1(11Z)/20:1(13Z)); CL(10:0/14:0/20:1(11Z)/22:0); CL(10:0/14:0/20:1(11Z)/22:1(11Z)); CL(10:0/14:0/20:1(11Z)/22:1(9Z)); CL(10:0/14:0/20:1(11Z)/24:0); CL(10:0/14:0/20:1(11Z)/24:1(11Z)); CL(10:0/14:0/20:1(11Z)/24:1(9Z)); CL(10:0/14:0/20:1(11Z)/26:0); CL(10:0/14:0/20:1(11Z)/26:1(11Z)); CL(10:0/14:0/20:1(11Z)/26:1(9Z)); CL(10:0/14:0/20:1(11Z)/28:0); CL(10:0/14:0/20:1(11Z)/28:1(11Z)); CL(10:0/14:0/20:1(11Z)/28:1(9Z)); CL(10:0/14:0/20:1(13Z)/20:1(11Z)); CL(10:0/14:0/20:1(13Z)/20:1(13Z)); CL(10:0/14:0/20:1(13Z)/22:0); CL(10:0/14:0/20:1(13Z)/22:1(11Z)); CL(10:0/14:0/20:1(13Z)/22:1(9Z)); CL(10:0/14:0/20:1(13Z)/24:0); CL(10:0/14:0/20:1(13Z)/24:1(11Z)); CL(10:0/14:0/20:1(13Z)/24:1(9Z)); CL(10:0/14:0/20:1(13Z)/26:0); CL(10:0/14:0/20:1(13Z)/26:1(11Z)); CL(10:0/14:0/20:1(13Z)/26:1(9Z)); CL(10:0/14:0/20:1(13Z)/28:0); CL(10:0/14:0/20:1(13Z)/28:1(11Z)); CL(10:0/14:0/20:1(13Z)/28:1(9Z)); CL(10:0/14:0/22:0/22:0); CL(10:0/14:0/22:0/22:1(11Z)); CL(10:0/14:0/22:0/22:1(9Z)); CL(10:0/14:0/22:0/24:0); CL(10:0/14:0/22:0/24:1(11Z)); CL(10:0/14:0/22:0/24:1(9Z)); CL(10:0/14:0/22:0/26:0); CL(10:0/14:0/22:0/26:1(11Z)); CL(10:0/14:0/22:0/26:1(9Z)); CL(10:0/14:0/22:1(11Z)/22:1(11Z)); CL(10:0/14:0/22:1(11Z)/22:1(9Z)); CL(10:0/14:0/22:1(11Z)/24:0); CL(10:0/14:0/22:1(11Z)/24:1(11Z)); CL(10:0/14:0/22:1(11Z)/24:1(9Z)); CL(10:0/14:0/22:1(11Z)/26:0); CL(10:0/14:0/22:1(11Z)/26:1(11Z)); CL(10:0/14:0/22:1(11Z)/26:1(9Z)); CL(10:0/14:0/22:1(9Z)/22:1(11Z)); CL(10:0/14:0/22:1(9Z)/22:1(9Z)); CL(10:0/14:0/22:1(9Z)/24:0); CL(10:0/14:0/22:1(9Z)/24:1(11Z)); CL(10:0/14:0/22:1(9Z)/24:1(9Z)); CL(10:0/14:0/22:1(9Z)/26:0); CL(10:0/14:0/22:1(9Z)/26:1(11Z)); CL(10:0/14:0/22:1(9Z)/26:1(9Z)); CL(10:0/14:0/23:1(11Z)/23:1(11Z)); CL(10:0/14:0/23:1(11Z)/23:1(9Z)); CL(10:0/14:0/23:1(11Z)/25:0); CL(10:0/14:0/23:1(11Z)/25:1(11Z)); CL(10:0/14:0/23:1(11Z)/25:1(9Z)); CL(10:0/14:0/23:1(9Z)/23:1(11Z)); CL(10:0/14:0/23:1(9Z)/23:1(9Z)); CL(10:0/14:0/23:1(9Z)/25:0); CL(10:0/14:0/23:1(9Z)/25:1(11Z)); CL(10:0/14:0/23:1(9Z)/25:1(9Z)); CL(10:0/14:0/24:0/24:0); CL(10:0/14:0/24:1(11Z)/24:0); CL(10:0/14:0/24:1(11Z)/24:1(11Z)); CL(10:0/14:0/24:1(11Z)/24:1(9Z)); CL(10:0/14:0/24:1(9Z)/24:0); CL(10:0/14:0/24:1(9Z)/24:1(11Z)); CL(10:0/14:0/24:1(9Z)/24:1(9Z)); CL(10:0/14:1(11Z)/14:1(11Z)/22:0); CL(10:0/14:1(11Z)/14:1(11Z)/22:1(11Z)); CL(10:0/14:1(11Z)/14:1(11Z)/22:1(9Z)); CL(10:0/14:1(11Z)/14:1(11Z)/24:0); CL(10:0/14:1(11Z)/14:1(11Z)/24:1(11Z)); CL(10:0/14:1(11Z)/14:1(11Z)/24:1(9Z)); CL(10:0/14:1(11Z)/14:1(11Z)/26:0); CL(10:0/14:1(11Z)/14:1(11Z)/26:1(11Z)); CL(10:0/14:1(11Z)/14:1(11Z)/26:1(9Z)); CL(10:0/14:1(11Z)/14:1(11Z)/28:0); CL(10:0/14:1(11Z)/14:1(11Z)/28:1(11Z)); CL(10:0/14:1(11Z)/14:1(11Z)/28:1(9Z)); CL(10:0/14:1(11Z)/14:1(11Z)/30:0); CL(10:0/14:1(11Z)/14:1(9Z)/22:0); CL(10:0/14:1(11Z)/14:1(9Z)/22:1(11Z)); CL(10:0/14:1(11Z)/14:1(9Z)/22:1(9Z)); CL(10:0/14:1(11Z)/14:1(9Z)/24:0); CL(10:0/14:1(11Z)/14:1(9Z)/24:1(11Z)); CL(10:0/14:1(11Z)/14:1(9Z)/24:1(9Z)); CL(10:0/14:1(11Z)/14:1(9Z)/26:0); CL(10:0/14:1(11Z)/14:1(9Z)/26:1(11Z)); CL(10:0/14:1(11Z)/14:1(9Z)/26:1(9Z)); CL(10:0/14:1(11Z)/14:1(9Z)/28:0); CL(10:0/14:1(11Z)/14:1(9Z)/28:1(11Z)); CL(10:0/14:1(11Z)/14:1(9Z)/28:1(9Z)); CL(10:0/14:1(11Z)/14:1(9Z)/30:0); CL(10:0/14:1(11Z)/15:0/23:1(11Z)); CL(10:0/14:1(11Z)/15:0/23:1(9Z)); CL(10:0/14:1(11Z)/15:0/25:0); CL(10:0/14:1(11Z)/15:0/25:1(11Z)); CL(10:0/14:1(11Z)/15:0/25:1(9Z)); CL(10:0/14:1(11Z)/15:0/27:0); CL(10:0/14:1(11Z)/15:0/27:1(11Z)); CL(10:0/14:1(11Z)/15:0/27:1(9Z)); CL(10:0/14:1(11Z)/15:0/29:0); CL(10:0/14:1(11Z)/15:1(11Z)/23:1(11Z)); CL(10:0/14:1(11Z)/15:1(11Z)/23:1(9Z)); CL(10:0/14:1(11Z)/15:1(11Z)/25:0); CL(10:0/14:1(11Z)/15:1(11Z)/25:1(11Z)); CL(10:0/14:1(11Z)/15:1(11Z)/25:1(9Z)); CL(10:0/14:1(11Z)/15:1(11Z)/27:0); CL(10:0/14:1(11Z)/15:1(11Z)/27:1(11Z)); CL(10:0/14:1(11Z)/15:1(11Z)/27:1(9Z)); CL(10:0/14:1(11Z)/15:1(11Z)/29:0); CL(10:0/14:1(11Z)/15:1(9Z)/23:1(11Z)); CL(10:0/14:1(11Z)/15:1(9Z)/23:1(9Z)); CL(10:0/14:1(11Z)/15:1(9Z)/25:0); CL(10:0/14:1(11Z)/15:1(9Z)/25:1(11Z)); CL(10:0/14:1(11Z)/15:1(9Z)/25:1(9Z)); CL(10:0/14:1(11Z)/15:1(9Z)/27:0); CL(10:0/14:1(11Z)/15:1(9Z)/27:1(11Z)); CL(10:0/14:1(11Z)/15:1(9Z)/27:1(9Z)); CL(10:0/14:1(11Z)/15:1(9Z)/29:0); CL(10:0/14:1(11Z)/16:0/20:0); CL(10:0/14:1(11Z)/16:0/20:1(11Z)); CL(10:0/14:1(11Z)/16:0/20:1(13Z)); CL(10:0/14:1(11Z)/16:0/22:0); CL(10:0/14:1(11Z)/16:0/22:1(11Z)); CL(10:0/14:1(11Z)/16:0/22:1(9Z)); CL(10:0/14:1(11Z)/16:0/24:0); CL(10:0/14:1(11Z)/16:0/24:1(11Z)); CL(10:0/14:1(11Z)/16:0/24:1(9Z)); CL(10:0/14:1(11Z)/16:0/26:0); CL(10:0/14:1(11Z)/16:0/26:1(11Z)); CL(10:0/14:1(11Z)/16:0/26:1(9Z)); CL(10:0/14:1(11Z)/16:0/28:0); CL(10:0/14:1(11Z)/16:0/28:1(11Z)); CL(10:0/14:1(11Z)/16:0/28:1(9Z)); CL(10:0/14:1(11Z)/16:0/30:0); CL(10:0/14:1(11Z)/16:1(11Z)/20:0); CL(10:0/14:1(11Z)/16:1(11Z)/20:1(11Z)); CL(10:0/14:1(11Z)/16:1(11Z)/20:1(13Z)); CL(10:0/14:1(11Z)/16:1(11Z)/22:0); CL(10:0/14:1(11Z)/16:1(11Z)/22:1(11Z)); CL(10:0/14:1(11Z)/16:1(11Z)/22:1(9Z)); CL(10:0/14:1(11Z)/16:1(11Z)/24:0); CL(10:0/14:1(11Z)/16:1(11Z)/24:1(11Z)); CL(10:0/14:1(11Z)/16:1(11Z)/24:1(9Z)); CL(10:0/14:1(11Z)/16:1(11Z)/26:0); CL(10:0/14:1(11Z)/16:1(11Z)/26:1(11Z)); CL(10:0/14:1(11Z)/16:1(11Z)/26:1(9Z)); CL(10:0/14:1(11Z)/16:1(11Z)/28:0); CL(10:0/14:1(11Z)/16:1(11Z)/28:1(11Z)); CL(10:0/14:1(11Z)/16:1(11Z)/28:1(9Z)); CL(10:0/14:1(11Z)/16:1(11Z)/30:0); CL(10:0/14:1(11Z)/16:1(9Z)/20:0); CL(10:0/14:1(11Z)/16:1(9Z)/20:1(11Z)); CL(10:0/14:1(11Z)/16:1(9Z)/20:1(13Z)); CL(10:0/14:1(11Z)/16:1(9Z)/22:0); CL(10:0/14:1(11Z)/16:1(9Z)/22:1(11Z)); CL(10:0/14:1(11Z)/16:1(9Z)/22:1(9Z)); CL(10:0/14:1(11Z)/16:1(9Z)/24:0); CL(10:0/14:1(11Z)/16:1(9Z)/24:1(11Z)); CL(10:0/14:1(11Z)/16:1(9Z)/24:1(9Z)); CL(10:0/14:1(11Z)/16:1(9Z)/26:0); CL(10:0/14:1(11Z)/16:1(9Z)/26:1(11Z)); CL(10:0/14:1(11Z)/16:1(9Z)/26:1(9Z)); CL(10:0/14:1(11Z)/16:1(9Z)/28:0); CL(10:0/14:1(11Z)/16:1(9Z)/28:1(11Z)); CL(10:0/14:1(11Z)/16:1(9Z)/28:1(9Z)); CL(10:0/14:1(11Z)/16:1(9Z)/30:0); CL(10:0/14:1(11Z)/18:0/18:0); CL(10:0/14:1(11Z)/18:0/18:1(11Z)); CL(10:0/14:1(11Z)/18:0/18:1(9Z)); CL(10:0/14:1(11Z)/18:0/20:0); CL(10:0/14:1(11Z)/18:0/20:1(11Z)); CL(10:0/14:1(11Z)/18:0/20:1(13Z)); CL(10:0/14:1(11Z)/18:0/22:0); CL(10:0/14:1(11Z)/18:0/22:1(11Z)); CL(10:0/14:1(11Z)/18:0/22:1(9Z)); CL(10:0/14:1(11Z)/18:0/24:0); CL(10:0/14:1(11Z)/18:0/24:1(11Z)); CL(10:0/14:1(11Z)/18:0/24:1(9Z)); CL(10:0/14:1(11Z)/18:0/26:0); CL(10:0/14:1(11Z)/18:0/26:1(11Z)); CL(10:0/14:1(11Z)/18:0/26:1(9Z)); CL(10:0/14:1(11Z)/18:0/28:0); CL(10:0/14:1(11Z)/18:0/28:1(11Z)); CL(10:0/14:1(11Z)/18:0/28:1(9Z)); CL(10:0/14:1(11Z)/18:0/30:0); CL(10:0/14:1(11Z)/18:1(11Z)/18:1(11Z)); CL(10:0/14:1(11Z)/18:1(11Z)/18:1(9Z)); CL(10:0/14:1(11Z)/18:1(11Z)/20:0); CL(10:0/14:1(11Z)/18:1(11Z)/20:1(11Z)); CL(10:0/14:1(11Z)/18:1(11Z)/20:1(13Z)); CL(10:0/14:1(11Z)/18:1(11Z)/22:0); CL(10:0/14:1(11Z)/18:1(11Z)/22:1(11Z)); CL(10:0/14:1(11Z)/18:1(11Z)/22:1(9Z)); CL(10:0/14:1(11Z)/18:1(11Z)/24:0); CL(10:0/14:1(11Z)/18:1(11Z)/24:1(11Z)); CL(10:0/14:1(11Z)/18:1(11Z)/24:1(9Z)); CL(10:0/14:1(11Z)/18:1(11Z)/26:0); CL(10:0/14:1(11Z)/18:1(11Z)/26:1(11Z)); CL(10:0/14:1(11Z)/18:1(11Z)/26:1(9Z)); CL(10:0/14:1(11Z)/18:1(11Z)/28:0); CL(10:0/14:1(11Z)/18:1(11Z)/28:1(11Z)); CL(10:0/14:1(11Z)/18:1(11Z)/28:1(9Z)); CL(10:0/14:1(11Z)/18:1(11Z)/30:0); CL(10:0/14:1(11Z)/18:1(9Z)/18:1(11Z)); CL(10:0/14:1(11Z)/18:1(9Z)/18:1(9Z)); CL(10:0/14:1(11Z)/18:1(9Z)/20:0); CL(10:0/14:1(11Z)/18:1(9Z)/20:1(11Z)); CL(10:0/14:1(11Z)/18:1(9Z)/20:1(13Z)); CL(10:0/14:1(11Z)/18:1(9Z)/22:0); CL(10:0/14:1(11Z)/18:1(9Z)/22:1(11Z)); CL(10:0/14:1(11Z)/18:1(9Z)/22:1(9Z)); CL(10:0/14:1(11Z)/18:1(9Z)/24:0); CL(10:0/14:1(11Z)/18:1(9Z)/24:1(11Z)); CL(10:0/14:1(11Z)/18:1(9Z)/24:1(9Z)); CL(10:0/14:1(11Z)/18:1(9Z)/26:0); CL(10:0/14:1(11Z)/18:1(9Z)/26:1(11Z)); CL(10:0/14:1(11Z)/18:1(9Z)/26:1(9Z)); CL(10:0/14:1(11Z)/18:1(9Z)/28:0); CL(10:0/14:1(11Z)/18:1(9Z)/28:1(11Z)); CL(10:0/14:1(11Z)/18:1(9Z)/28:1(9Z)); CL(10:0/14:1(11Z)/18:1(9Z)/30:0); CL(10:0/14:1(11Z)/20:0/20:0); CL(10:0/14:1(11Z)/20:0/20:1(11Z)); CL(10:0/14:1(11Z)/20:0/20:1(13Z)); CL(10:0/14:1(11Z)/20:0/22:0); CL(10:0/14:1(11Z)/20:0/22:1(11Z)); CL(10:0/14:1(11Z)/20:0/22:1(9Z)); CL(10:0/14:1(11Z)/20:0/24:0); CL(10:0/14:1(11Z)/20:0/24:1(11Z)); CL(10:0/14:1(11Z)/20:0/24:1(9Z)); CL(10:0/14:1(11Z)/20:0/26:0); CL(10:0/14:1(11Z)/20:0/26:1(11Z)); CL(10:0/14:1(11Z)/20:0/26:1(9Z)); CL(10:0/14:1(11Z)/20:0/28:0); CL(10:0/14:1(11Z)/20:0/28:1(11Z)); CL(10:0/14:1(11Z)/20:0/28:1(9Z)); CL(10:0/14:1(11Z)/20:1(11Z)/20:1(11Z)); CL(10:0/14:1(11Z)/20:1(11Z)/20:1(13Z)); CL(10:0/14:1(11Z)/20:1(11Z)/22:0); CL(10:0/14:1(11Z)/20:1(11Z)/22:1(11Z)); CL(10:0/14:1(11Z)/20:1(11Z)/22:1(9Z)); CL(10:0/14:1(11Z)/20:1(11Z)/24:0); CL(10:0/14:1(11Z)/20:1(11Z)/24:1(11Z)); CL(10:0/14:1(11Z)/20:1(11Z)/24:1(9Z)); CL(10:0/14:1(11Z)/20:1(11Z)/26:0); CL(10:0/14:1(11Z)/20:1(11Z)/26:1(11Z)); CL(10:0/14:1(11Z)/20:1(11Z)/26:1(9Z)); CL(10:0/14:1(11Z)/20:1(11Z)/28:0); CL(10:0/14:1(11Z)/20:1(11Z)/28:1(11Z)); CL(10:0/14:1(11Z)/20:1(11Z)/28:1(9Z)); CL(10:0/14:1(11Z)/20:1(13Z)/20:1(11Z)); CL(10:0/14:1(11Z)/20:1(13Z)/20:1(13Z)); CL(10:0/14:1(11Z)/20:1(13Z)/22:0); CL(10:0/14:1(11Z)/20:1(13Z)/22:1(11Z)); CL(10:0/14:1(11Z)/20:1(13Z)/22:1(9Z)); CL(10:0/14:1(11Z)/20:1(13Z)/24:0); CL(10:0/14:1(11Z)/20:1(13Z)/24:1(11Z)); CL(10:0/14:1(11Z)/20:1(13Z)/24:1(9Z)); CL(10:0/14:1(11Z)/20:1(13Z)/26:0); CL(10:0/14:1(11Z)/20:1(13Z)/26:1(11Z)); CL(10:0/14:1(11Z)/20:1(13Z)/26:1(9Z)); CL(10:0/14:1(11Z)/20:1(13Z)/28:0); CL(10:0/14:1(11Z)/20:1(13Z)/28:1(11Z)); CL(10:0/14:1(11Z)/20:1(13Z)/28:1(9Z)); CL(10:0/14:1(11Z)/22:0/22:0); CL(10:0/14:1(11Z)/22:0/22:1(11Z)); CL(10:0/14:1(11Z)/22:0/22:1(9Z)); CL(10:0/14:1(11Z)/22:0/24:0); CL(10:0/14:1(11Z)/22:0/24:1(11Z)); CL(10:0/14:1(11Z)/22:0/24:1(9Z)); CL(10:0/14:1(11Z)/22:0/26:0); CL(10:0/14:1(11Z)/22:0/26:1(11Z)); CL(10:0/14:1(11Z)/22:0/26:1(9Z)); CL(10:0/14:1(11Z)/22:1(11Z)/22:1(11Z)); CL(10:0/14:1(11Z)/22:1(11Z)/22:1(9Z)); CL(10:0/14:1(11Z)/22:1(11Z)/24:0); CL(10:0/14:1(11Z)/22:1(11Z)/24:1(11Z)); CL(10:0/14:1(11Z)/22:1(11Z)/24:1(9Z)); CL(10:0/14:1(11Z)/22:1(11Z)/26:0); CL(10:0/14:1(11Z)/22:1(11Z)/26:1(11Z)); CL(10:0/14:1(11Z)/22:1(11Z)/26:1(9Z)); CL(10:0/14:1(11Z)/22:1(9Z)/22:1(11Z)); CL(10:0/14:1(11Z)/22:1(9Z)/22:1(9Z)); CL(10:0/14:1(11Z)/22:1(9Z)/24:0); CL(10:0/14:1(11Z)/22:1(9Z)/24:1(11Z)); CL(10:0/14:1(11Z)/22:1(9Z)/24:1(9Z)); CL(10:0/14:1(11Z)/22:1(9Z)/26:0); CL(10:0/14:1(11Z)/22:1(9Z)/26:1(11Z)); CL(10:0/14:1(11Z)/22:1(9Z)/26:1(9Z)); CL(10:0/14:1(11Z)/23:1(11Z)/23:1(11Z)); CL(10:0/14:1(11Z)/23:1(11Z)/23:1(9Z)); CL(10:0/14:1(11Z)/23:1(11Z)/25:0); CL(10:0/14:1(11Z)/23:1(11Z)/25:1(11Z)); CL(10:0/14:1(11Z)/23:1(11Z)/25:1(9Z)); CL(10:0/14:1(11Z)/23:1(9Z)/23:1(11Z)); CL(10:0/14:1(11Z)/23:1(9Z)/23:1(9Z)); CL(10:0/14:1(11Z)/23:1(9Z)/25:0); CL(10:0/14:1(11Z)/23:1(9Z)/25:1(11Z)); CL(10:0/14:1(11Z)/23:1(9Z)/25:1(9Z)); CL(10:0/14:1(11Z)/24:0/24:0); CL(10:0/14:1(11Z)/24:1(11Z)/24:0); CL(10:0/14:1(11Z)/24:1(11Z)/24:1(11Z)); CL(10:0/14:1(11Z)/24:1(11Z)/24:1(9Z)); CL(10:0/14:1(11Z)/24:1(9Z)/24:0); CL(10:0/14:1(11Z)/24:1(9Z)/24:1(11Z)); CL(10:0/14:1(11Z)/24:1(9Z)/24:1(9Z)); CL(10:0/14:1(9Z)/14:1(11Z)/22:0); CL(10:0/14:1(9Z)/14:1(11Z)/22:1(11Z)); CL(10:0/14:1(9Z)/14:1(11Z)/22:1(9Z)); CL(10:0/14:1(9Z)/14:1(11Z)/24:0); CL(10:0/14:1(9Z)/14:1(11Z)/24:1(11Z)); CL(10:0/14:1(9Z)/14:1(11Z)/24:1(9Z)); CL(10:0/14:1(9Z)/14:1(11Z)/26:0); CL(10:0/14:1(9Z)/14:1(11Z)/26:1(11Z)); CL(10:0/14:1(9Z)/14:1(11Z)/26:1(9Z)); CL(10:0/14:1(9Z)/14:1(11Z)/28:0); CL(10:0/14:1(9Z)/14:1(11Z)/28:1(11Z)); CL(10:0/14:1(9Z)/14:1(11Z)/28:1(9Z)); CL(10:0/14:1(9Z)/14:1(11Z)/30:0); CL(10:0/14:1(9Z)/14:1(9Z)/22:0); CL(10:0/14:1(9Z)/14:1(9Z)/22:1(11Z)); CL(10:0/14:1(9Z)/14:1(9Z)/22:1(9Z)); CL(10:0/14:1(9Z)/14:1(9Z)/24:0); CL(10:0/14:1(9Z)/14:1(9Z)/24:1(11Z)); CL(10:0/14:1(9Z)/14:1(9Z)/24:1(9Z)); CL(10:0/14:1(9Z)/14:1(9Z)/26:0); CL(10:0/14:1(9Z)/14:1(9Z)/26:1(11Z)); CL(10:0/14:1(9Z)/14:1(9Z)/26:1(9Z)); CL(10:0/14:1(9Z)/14:1(9Z)/28:0); CL(10:0/14:1(9Z)/14:1(9Z)/28:1(11Z)); CL(10:0/14:1(9Z)/14:1(9Z)/28:1(9Z)); CL(10:0/14:1(9Z)/14:1(9Z)/30:0); CL(10:0/14:1(9Z)/15:0/23:1(11Z)); CL(10:0/14:1(9Z)/15:0/23:1(9Z)); CL(10:0/14:1(9Z)/15:0/25:0); CL(10:0/14:1(9Z)/15:0/25:1(11Z)); CL(10:0/14:1(9Z)/15:0/25:1(9Z)); CL(10:0/14:1(9Z)/15:0/27:0); CL(10:0/14:1(9Z)/15:0/27:1(11Z)); CL(10:0/14:1(9Z)/15:0/27:1(9Z)); CL(10:0/14:1(9Z)/15:0/29:0); CL(10:0/14:1(9Z)/15:1(11Z)/23:1(11Z)); CL(10:0/14:1(9Z)/15:1(11Z)/23:1(9Z)); CL(10:0/14:1(9Z)/15:1(11Z)/25:0); CL(10:0/14:1(9Z)/15:1(11Z)/25:1(11Z)); CL(10:0/14:1(9Z)/15:1(11Z)/25:1(9Z)); CL(10:0/14:1(9Z)/15:1(11Z)/27:0); CL(10:0/14:1(9Z)/15:1(11Z)/27:1(11Z)); CL(10:0/14:1(9Z)/15:1(11Z)/27:1(9Z)); CL(10:0/14:1(9Z)/15:1(11Z)/29:0); CL(10:0/14:1(9Z)/15:1(9Z)/23:1(11Z)); CL(10:0/14:1(9Z)/15:1(9Z)/23:1(9Z)); CL(10:0/14:1(9Z)/15:1(9Z)/25:0); CL(10:0/14:1(9Z)/15:1(9Z)/25:1(11Z)); CL(10:0/14:1(9Z)/15:1(9Z)/25:1(9Z)); CL(10:0/14:1(9Z)/15:1(9Z)/27:0); CL(10:0/14:1(9Z)/15:1(9Z)/27:1(11Z)); CL(10:0/14:1(9Z)/15:1(9Z)/27:1(9Z)); CL(10:0/14:1(9Z)/15:1(9Z)/29:0); CL(10:0/14:1(9Z)/16:0/20:0); CL(10:0/14:1(9Z)/16:0/20:1(11Z)); CL(10:0/14:1(9Z)/16:0/20:1(13Z)); CL(10:0/14:1(9Z)/16:0/22:0); CL(10:0/14:1(9Z)/16:0/22:1(11Z)); CL(10:0/14:1(9Z)/16:0/22:1(9Z)); CL(10:0/14:1(9Z)/16:0/24:0); CL(10:0/14:1(9Z)/16:0/24:1(11Z)); CL(10:0/14:1(9Z)/16:0/24:1(9Z)); CL(10:0/14:1(9Z)/16:0/26:0); CL(10:0/14:1(9Z)/16:0/26:1(11Z)); CL(10:0/14:1(9Z)/16:0/26:1(9Z)); CL(10:0/14:1(9Z)/16:0/28:0); CL(10:0/14:1(9Z)/16:0/28:1(11Z)); CL(10:0/14:1(9Z)/16:0/28:1(9Z)); CL(10:0/14:1(9Z)/16:0/30:0); CL(10:0/14:1(9Z)/16:1(11Z)/20:0); CL(10:0/14:1(9Z)/16:1(11Z)/20:1(11Z)); CL(10:0/14:1(9Z)/16:1(11Z)/20:1(13Z)); CL(10:0/14:1(9Z)/16:1(11Z)/22:0); CL(10:0/14:1(9Z)/16:1(11Z)/22:1(11Z)); CL(10:0/14:1(9Z)/16:1(11Z)/22:1(9Z)); CL(10:0/14:1(9Z)/16:1(11Z)/24:0); CL(10:0/14:1(9Z)/16:1(11Z)/24:1(11Z)); CL(10:0/14:1(9Z)/16:1(11Z)/24:1(9Z)); CL(10:0/14:1(9Z)/16:1(11Z)/26:0); CL(10:0/14:1(9Z)/16:1(11Z)/26:1(11Z)); CL(10:0/14:1(9Z)/16:1(11Z)/26:1(9Z)); CL(10:0/14:1(9Z)/16:1(11Z)/28:0); CL(10:0/14:1(9Z)/16:1(11Z)/28:1(11Z)); CL(10:0/14:1(9Z)/16:1(11Z)/28:1(9Z)); CL(10:0/14:1(9Z)/16:1(11Z)/30:0); CL(10:0/14:1(9Z)/16:1(9Z)/20:0); CL(10:0/14:1(9Z)/16:1(9Z)/20:1(11Z)); CL(10:0/14:1(9Z)/16:1(9Z)/20:1(13Z)); CL(10:0/14:1(9Z)/16:1(9Z)/22:0); CL(10:0/14:1(9Z)/16:1(9Z)/22:1(11Z)); CL(10:0/14:1(9Z)/16:1(9Z)/22:1(9Z)); CL(10:0/14:1(9Z)/16:1(9Z)/24:0); CL(10:0/14:1(9Z)/16:1(9Z)/24:1(11Z)); CL(10:0/14:1(9Z)/16:1(9Z)/24:1(9Z)); CL(10:0/14:1(9Z)/16:1(9Z)/26:0); CL(10:0/14:1(9Z)/16:1(9Z)/26:1(11Z)); CL(10:0/14:1(9Z)/16:1(9Z)/26:1(9Z)); CL(10:0/14:1(9Z)/16:1(9Z)/28:0); CL(10:0/14:1(9Z)/16:1(9Z)/28:1(11Z)); CL(10:0/14:1(9Z)/16:1(9Z)/28:1(9Z)); CL(10:0/14:1(9Z)/16:1(9Z)/30:0); CL(10:0/14:1(9Z)/18:0/18:0); CL(10:0/14:1(9Z)/18:0/18:1(11Z)); CL(10:0/14:1(9Z)/18:0/18:1(9Z)); CL(10:0/14:1(9Z)/18:0/20:0); CL(10:0/14:1(9Z)/18:0/20:1(11Z)); CL(10:0/14:1(9Z)/18:0/20:1(13Z)); CL(10:0/14:1(9Z)/18:0/22:0)